L-arginine biosynthesis in Vitis vinifera (Grape)

Class: Amino-acid biosynthesis

Sub-pathway: L-ornithine and N-acetyl-L-glutamate from L-glutamate and N(2)-acetyl-L-ornithine (cyclic)
Step 1 of 1: Arginine biosynthesis bifunctional protein ArgJ, chloroplastic, gene VITISV_037692, UniProt A5AEC8, EC 2.3.1.35, 2.3.1.1
  N(2)-acetyl-L-ornithine + L-glutamate = N-acetyl-L-glutamate + L-ornithine [RHEA:15349]
  L-glutamate + acetyl-CoA = N-acetyl-L-glutamate + CoA + H(+) [RHEA:24292]
  Location: Plastid, chloroplast
  Function: Catalyzes two activities which are involved in the cyclic version of arginine biosynthesis: the synthesis of acetylglutamate from glutamate and acetyl-CoA, and of ornithine by transacetylation between acetylornithine and glutamate.
  Evidence for the pathway: by sequence model

Sub-pathway: N(2)-acetyl-L-ornithine from L-glutamate
Step 1 of 4: Arginine biosynthesis bifunctional protein ArgJ, chloroplastic, gene VITISV_037692, UniProt A5AEC8, EC 2.3.1.35, 2.3.1.1
  N(2)-acetyl-L-ornithine + L-glutamate = N-acetyl-L-glutamate + L-ornithine [RHEA:15349]
  L-glutamate + acetyl-CoA = N-acetyl-L-glutamate + CoA + H(+) [RHEA:24292]
  Location: Plastid, chloroplast
  Evidence for the pathway: by sequence model
